Organism: Salmonella paratyphi A (strain ATCC 9150 / SARB42)

Sub-pathway: L-seryl-tRNA(Sec) from L-serine and tRNA(Sec)
Step 1 of 1: Serine--tRNA ligase, gene serS (SPA1835), UniProt Q5PGI6, EC 6.1.1.11
  tRNA(Ser) + L-serine + ATP = L-seryl-tRNA(Ser) + AMP + diphosphate + H(+) [RHEA:12292]
  tRNA(Sec) + L-serine + ATP = L-seryl-tRNA(Sec) + AMP + diphosphate + H(+) [RHEA:42580]
  Location: Cytoplasm
  Evidence for the pathway: by sequence model

Sub-pathway: selenocysteinyl-tRNA(Sec) from L-seryl-tRNA(Sec) (bacterial route)
Step 1 of 1: L-seryl-tRNA(Sec) selenium transferase, gene selA (SPA3534), UniProt Q5PLQ2, EC 2.9.1.1
  L-seryl-tRNA(Sec) + selenophosphate + H(+) = L-selenocysteinyl-tRNA(Sec) + phosphate [RHEA:22728]
  Cofactors: pyridoxal 5'-phosphate
  Location: Cytoplasm
  Function: Converts seryl-tRNA(Sec) to selenocysteinyl-tRNA(Sec) required for selenoprotein biosynthesis.
  Evidence for the pathway: by sequence model

Pathway: selenocysteinyl-tRNA(Sec) biosynthesis (aminoacyl-trna biosynthesis) in Salmonella paratyphi A (strain ATCC 9150 / SARB42).
